Reaction: H2O + 2-Aminobenzoyl-QSYLQQPYPQ-3-nitrotyrosine-PPD <-> QPYPQ-3-nitrotyrosine-PPD + 2-Aminobenzoyl-QSYLQ (SABIO-RK)

Hordeum vulgare: Cysteine endopeptidases (EC 3.4.22). Source: Substrate specificity of barley cysteine endoproteases EP-A and EP-B (PMID 9576795).
  - H2O + 2-Aminobenzoyl-QSYLQQPYPQ-3-nitrotyrosine-PPD => 2-Aminobenzoyl-QSYLQ + QPYPQ-3-nitrotyrosine-PPD